Text mining of the figure suggests these Homo sapiens genes: AGT, LRP6, ACE, APC, CTNNB1, MTOR

Caption: Schematic diagram of the roles of (P) RR in pathways that contribute to oncogenesis, as well as cancer progression and metastasis. In the Wnt/β-catenin pathway, (P) RR is an important component of the Wnt receptor complex and acts as an adaptor between LRP6 and V-ATPase, thus facilitates the binding of Wnt ligands (Wnts) to the Wnt receptor complex, internalization of the complex as a signalosome and Wnt signaling transduction. Full-length (P) RR or M8–9 fragment also interacts with the V-ATPase, on both plasma and vesicle membranes, thus assists it to generate a proton gradient across the plasma membrane that is crucial for LRP6 phosphorylation and subsequent β-catenin activation, as well as to acidize of the vesicles. On binding with the prorenin/renin, (P) RR further contributes to signal transduction of the PI3K/AKT/mTOR and MAPK/ERK pathways, directly or through the induction of reactive oxygen species (ROS) formation. The binding of prorenin or renin to (P) RR enhances their enzymatic activity, which further facilitates the catalysis of angiotensinogen (AGT) to angiotensin (Ang) I. Then, Ang I will be acted on by angiotensin-converting enzyme (ACE) to produce Ang II, which triggers Ang II receptor-mediated signal transduction, leading to elevated tissue RAS activity as well as the formation of NF-κB and transforming growth factor (TGF)β
Paper: The (pro)renin receptor: a novel biomarker and potential therapeutic target for various cancers. Juan Wang, et al. Cell Commun Signal. 2020;18:39. PMC7060546, F3
Pathway figure: Roles of (P) RR in pathways that contribute to oncogenesis, as well as cancer progression and metastasis
